Reaction: cephaeline (MNXM10905) + S-adenosyl-L-methionine (MNXM1363767) = S-adenosyl-L-homocysteine (MNXM1102167) + H(+) (MNXM1) + emetine (MNXM97514)
Mass and charge balanced.
Compounds:
- cephaeline (MNXM10905; chebi:231587), C28H40N2O4, charge 2, SMILES CC[C@H]1C[NH+]2CCC3=C(C=C(OC)C(OC)=C3)[C@@H]2C[C@@H]1C[C@H]1[NH2+]CCC2=CC(O)=C(OC)C=C21
- S-adenosyl-L-methionine (MNXM1363767; chebi:59789), C15H23N6O5S, charge 1, SMILES C[S+](CC[C@H]([NH3+])C(=O)[O-])C[C@H]1O[C@@H](N2C=NC3=C2N=CN=C3N)[C@H](O)[C@@H]1O
- S-adenosyl-L-homocysteine (MNXM1102167; chebi:57856), C14H20N6O5S, charge 0, SMILES NC1=NC=NC2=C1N=CN2[C@@H]1O[C@H](CSCC[C@H]([NH3+])C(=O)[O-])[C@@H](O)[C@H]1O
- H(+) (MNXM1; mnx:PROTON), H, charge 1, SMILES [H+]
- emetine (MNXM97514; chebi:149548), C29H42N2O4, charge 2, SMILES CC[C@H]1C[NH+]2CCC3=C(C=C(OC)C(OC)=C3)[C@@H]2C[C@@H]1C[C@H]1[NH2+]CCC2=CC(OC)=C(OC)C=C21

The same reaction in each source database:
- KEGG: Cephaeline + S-Adenosyl-L-methionine <=> Emetine + S-Adenosyl-L-homocysteine
- MetaCyc: S-adenosyl-L-methionine + cephaeline => emetine + S-adenosyl-L-homocysteine + H+
- Rhea: cephaeline + S-adenosyl-L-methionine = emetine + S-adenosyl-L-homocysteine + H(+)
- ModelSEED: S-Adenosyl-L-methionine + Cephaeline = S-Adenosyl-homocysteine + H+ + Emetine

Names: S-adenosyl-L-methionine:cephaeline O-methyltransferase; cephaeline 6'-O-methyltransferase
EC numbers: 2.1.1; 2.1.1.-; 2.1.1.396 (cephaeline 6'-O-methyltransferase)
Source identifiers: KEGG R11686, MetaCyc RXN-13796, Rhea 80659, ModelSEED rxn40613
MetaNetX MNXR118307
